An enzyme

[Reaction]
  UDP-N-acetylbacillosamine + 2-oxoglutarate = UDP-2-acetamido-2,6-dideoxy-alpha-D-xylo-hex-4-ulose + L-glutamate

[Reactions in KEGG]
  UDP-2-acetamido-4-amino-2,4,6-trideoxy-alpha-D-glucose + 2-Oxoglutarate <=> UDP-2-acetamido-4-dehydro-2,6-dideoxyglucose + L-Glutamate (R04529)

[Substrates]
  UDP-N-acetylbacillosamine; 2-oxoglutarate

[Products]
  UDP-2-acetamido-2,6-dideoxy-alpha-D-xylo-hex-4-ulose; L-glutamate

[Pathways]
  O-Antigen nucleotide sugar biosynthesis (map00541)
  Metabolic pathways (map01100)

The enzyme described above: UDP-N-acetylbacillosamine transaminase
EC 2.6.1.34
Class: Transferases > Transferring nitrogenous groups > Transaminases
Systematic name: UDP-4-amino-4,6-dideoxy-N-acetyl-alpha-D-glucosamine:2-oxoglutarate aminotransferase
Also called: uridine diphospho-4-amino-2-acetamido-2,4,6-trideoxyglucose aminotransferase; UDP-4-amino-4,6-dideoxy-N-acetyl-alpha-D-glucosamine transaminase; UDP-2-acetamido-4-amino-2,4,6-trideoxyglucose transaminase; pglE (gene name); UDP-2-acetamido-4-amino-2,4,6-trideoxyglucose:2-oxoglutarate aminotransferase

[Comment]
  A pyridoxal-phosphate protein. The enzyme is involved in biosynthesis of UDP-N,N'-diacetylbacillosamine, an intermediate in protein glycosylation pathways in several bacterial species, including N-linked glycosylation of certain L-asparagine residues in Campylobacter species [2-4] and O-linked glycosylation of certain L-serine residues in Neisseria species [5].

[Orthologs]
  UDP-4-amino-4,6-dideoxy-N-acetyl-beta-L-idosamine transaminase / UDP-N-acetylbacillosamine transaminase (elg2, lea2, K24280)
  UDP-N-acetylbacillosamine transaminase (pglE, K15910)
  UDP-N-acetylbacillosamine transaminase (lea2, K24302)

[History]
  EC 2.6.1.34 created 1972, modified 2013

[References]
  Distler J et al. Enzymic synthesis of a diamino sugar nucleotide by extracts of type XIV Diplococcus pneumoniae. Arch Biochem Biophys 116:466-78 (1966) PMID:4381351
  Olivier NB et al. In vitro biosynthesis of UDP-N,N'-diacetylbacillosamine by enzymes of the Campylobacter jejuni general protein glycosylation system. Biochemistry 45:13659-69 (2006) PMID:17087520
  Schoenhofen IC et al. Functional characterization of dehydratase/aminotransferase pairs from Helicobacter and Campylobacter: enzymes distinguishing the pseudaminic acid and bacillosamine biosynthetic pathways. J Biol Chem 281:723-32 (2006) PMID:16286454
  Rangarajan ES et al. Structure and active site residues of PglD, an N-acetyltransferase from the bacillosamine synthetic pathway required for N-glycan synthesis in Campylobacter  jejuni. Biochemistry 47:1827-36 (2008) PMID:18198901
  Hartley MD et al. Biochemical characterization of the O-linked glycosylation pathway in Neisseria gonorrhoeae responsible for biosynthesis of protein glycans containing N,N'-diacetylbacillosamine. Biochemistry 50:4936-48 (2011) PMID:21542610
